MNXR132897: reaction in the MetaNetX namespace

Reaction: S-1360 (MNXM169047) + NADPH (MNXM738702) = NADP(+) (MNXM5) + HP1 (MNXM731374)
Not balanced or not checked.
EC numbers: 1.1.1

The same reaction in each source database:
- SABIO-RK 6715: H+ + NADPH + S-1360 = NADP+ + HP1
